Caption: Biosynthetic pathway of carotenoid (STX) production and comparative model of its effect on susceptibility versus resistance to host defense CAPs in S. aureus. The biosynthetic pathway is adapted from the work of Pelz et al. ().
Paper: Carotenoid-Related Alteration of Cell Membrane Fluidity Impacts Staphylococcus aureus Susceptibility to Host Defense Peptides . Nagendra N. Mishra, et al. Antimicrob Agents Chemother. 2011 Feb;55(2):526-531. PMC3028772, FIG. 1
Pathway figure: Biosynthetic pathway of carotenoid (STX) production and comparative model of its effect on susceptibility versus resistance to host defense CAPs in S
